Target: FUS
Organism: Homo sapiens
Identifier: P35637
Protein name: RNA-binding protein FUS

Regulation collected from pathway and interaction resources:
1. PRKDC (DNA-dependent protein kinase catalytic subunit) acts on FUS [PhosphoSite, iPTMnet; PMID 18620545, 22579282, 23833192, 28790177, 28942918, 29610493, 29897835, 31805282]
2. PRMT1 (Protein arginine N-methyltransferase 1) inhibits FUS [BioGRID, HINT, HPRD, IntAct, Lit-BM-17, SIGNOR, SPIKE; PMID 25810899, 11850402, 12183049, 23152885, 16169070, 25192599, 30354839, 16713569]
3. TNPO1 (Transportin-1) activates FUS [DIP, HINT, SIGNOR; PMID 22778397, 29677513, 33580145, 35271311, 23056579]
4. SAFB (Scaffold attachment factor B1) activates FUS [HINT, IntAct, SIGNOR; PMID 27731383, 35271311]
5. SF1 (Splicing factor 1) inhibits FUS [HPRD, SIGNOR, SPIKE; PMID 9660765, 16713569]
6. ATF4 (Cyclic AMP-dependent transcription factor ATF-4) activates FUS [SPIKE; PMID 18471544]
7. ATM (Serine-protein kinase ATM) acts on FUS [PhosphoSite, REACH, iPTMnet; PMID 27693252]
8. CHEBI:18420+DIS3L+EXOSC1+EXOSC10+EXOSC2+EXOSC3+EXOSC4+EXOSC5+EXOSC6+EXOSC7+EXOSC8+EXOSC9 complex activates FUS [SIGNOR; PMID 27460707]
9. EGFR (Epidermal growth factor receptor) activates FUS [SIGNOR; PMID 32678881]
10. FYN (Tyrosine-protein kinase Fyn) acts on FUS [PhosphoSite, iPTMnet; PMID 26403203]
11. PRKCB (Protein kinase C beta type) acts on FUS [PhosphoPoint, PhosphoSite, iPTMnet, phosphoELM; PMID 10913197]
12. Signalling regulators without a cited paper, each acts on FUS: SRC [PhosphoSite, iPTMnet]
13. GTF3A (Transcription factor IIIA) induces transcription of FUS [TRRUST, DoRothEA confidence D; PMID 12364590]
14. STAT6 (Signal transducer and activator of transcription 6) regulates transcription of FUS [PAZAR; PMID 21828071]
15. TBP (TATA-box-binding protein) represses transcription of FUS [ARACNe-GTEx, ENCODE-proximal, TRRUST, DoRothEA confidence A; PMID 19841068]
16. TP53 (Cellular tumor antigen p53) induces transcription of FUS [TRRUST, DoRothEA confidence D; PMID 12364590]
17. hsa-miR-133a-5p targets the mRNA of FUS [miRTarBase; PMID 31736422]
18. Small molecules without a cited paper, each acts on FUS: 444795 [CancerDrugsDB]
19. CCND1 associated ncRNAs acts on FUS [lncrnadb; PMID 18509338]
20. Phosphorylation at Thr7 by PRKDC [PhosphoSite]
21. Phosphorylation at Thr11 by PRKDC [PhosphoSite]
22. Phosphorylation at Thr19 by PRKDC [PhosphoSite]
23. Phosphorylation at Ser26 by PRKDC [PhosphoSite]
24. Phosphorylation at Ser30 by PRKDC [PhosphoSite]
25. Phosphorylation at Ser42 by ATM [PhosphoSite, REACH; PMID 27693252]; PRKDC [PhosphoSite]
26. Phosphorylation at Ser54 by PRKDC [PhosphoSite]
27. Phosphorylation at Ser61 by PRKDC [PhosphoSite]
28. Phosphorylation at Thr68 by PRKDC [PhosphoSite]
29. Phosphorylation at Ser84 by PRKDC [PhosphoSite]
30. Phosphorylation at Ser87 by PRKDC [PhosphoSite]
31. Phosphorylation at Ser112 by PRKDC [PhosphoSite]
32. Phosphorylation at Ser117 by PRKDC [PhosphoSite]
33. Phosphorylation at Ser131 by PRKDC [PhosphoSite]
34. Phosphorylation at Ser142 by PRKDC [PhosphoSite]
35. Phosphorylation at Ser257 by PRKCB [KEA, PhosphoSite, phosphoELM; PMID 10913197]
36. Phosphorylation at Tyr526 by SRC [PhosphoSite]; FYN [PhosphoSite]
37. Binding partners, no direction known: BCAR3 [HINT, IntAct, SPIKE; PMID 17353931, 32814053, 17145710]; CTNNB1 [InnateDB, Lit-BM-17; PMID 16230076]; EIF1B [HINT, IntAct, SPIKE; PMID 17353931, 32814053, 17145710]; EWSR1 [HINT, Lit-BM-17; PMID 23975937, 21988832, 24999758]; FUS [HINT, HPRD, IntAct; PMID 18509338, 23975937, 28942918, 29439243, 29610493, 33184287, 9774382]; ILF3 [HINT, HPRD, Lit-BM-17, SPIKE; PMID 11438536, 27460707, 35271311, 16713569]; MAGEB2 [HINT, IntAct, SPIKE; PMID 17353931, 32814053, 17145710]; MYO6 [SPIKE; PMID 19558455]; PTBP1 [HPRD, SPIKE; PMID 12581738, 16713569]; RALY [HINT, IntAct; PMID 30354839, 35271311]; RBMX [HINT, IntAct; PMID 27460707, 35271311, 21988832]; RELA [HPRD, SPIKE; PMID 11278855, 16713569]; RXRA [HINT, HPRD, SPIKE; PMID 9440806, 16713569]; RYBP [HINT, IntAct; PMID 34316702, 32814053]; SFPQ [HINT, HPRD, SPIKE; PMID 15975576, 35271311]; SPI1 [HPRD, SPIKE; PMID 9478924, 16713569]; SRRM1 [HPRD, SPIKE; PMID 12581738, 16713569]; SRSF10 [HINT, HPRD, Lit-BM-17, SPIKE; PMID 10779324, 9774382, 16713569]; SRSF2 [HPRD, SPIKE; PMID 9774382, 16713569]; SRSF4 [HPRD, SPIKE; PMID 12581738, 16713569]; TAF15 [HINT, IntAct, Lit-BM-17; PMID 23975937, 27460707, 35271311, 21988832]; TARDBP [BioGRID, HINT, IntAct; PMID 26334913, 20720006, 27615052, 35271311, 32814053]; THRA [HPRD, SPIKE; PMID 9440806, 16713569]; WBP4 [DOMINO, SPIKE; PMID 16055720]; YBX1 [BioGRID, HPRD, SPIKE; PMID 12168660, 16713569]; ZMYM2 [HPRD, SPIKE; PMID 15975576]

Intercellular roles and location: intracellular